One subsystem of sintGEM, a genome-scale metabolic model of Sungouiella intermedia: 45 reactions and 28 genes.

- acetate + ATP + CoA => acetyl-CoA + AMP + diphosphate in the nucleus. acetyl-CoA synthetase nuclear (EC 6.2.1.1), encoded by YAL054C or YAL054C. PMID 16857587.
- 2-oxoglutarate + acetyl-CoA + H2O => CoA + H+ + homocitrate in the nucleus. homocitrate synthase (EC 2.3.3.14), encoded by YDL131W or YDL131W.
- acetaldehyde + H2O + NAD => acetate + 2 H+ + NADH in the mitochondrion. aldehyde dehydrogenase (acetylaldehyde, NAD) (EC 1.2.1.5), encoded by YER073W. PMID 15256563.
- acetate + ATP + CoA => acetyl-CoA + AMP + diphosphate in the mitochondrion. acetyl-CoA synthetase (EC 6.2.1.1), encoded by YAL054C or YAL054C.
- 3-methyl-2-oxobutanoate + acetyl-CoA + H2O => 2-isopropylmalate + CoA + H+ in the mitochondrion. 2-isopropylmalate synthase (EC 2.3.3.13), encoded by YNL104C or YNL104C. PMID 6090272.
- 2 acetyl-CoA <=> acetoacetyl-CoA + CoA in the mitochondrion. acetyl-CoA C-acetyltransferase (EC 2.3.1.9), encoded by YPL028W.
- acetyl-CoA + ATP + bicarbonate => ADP + H+ + malonyl-CoA + phosphate in the mitochondrion. acetyl-Coa carboxylase (EC 6.3.4.14, 6.4.1.2), encoded by YNR016C. PMID 14761959.
- acetyl-CoA + H2O => acetate + CoA + H+ in the mitochondrion. acetyl-CoA hydrolase (EC 3.1.2.1), encoded by YBL015W.
- acetate + succinyl-CoA <=> acetyl-CoA + succinate in the mitochondrion. succinyl-CoA:acetate CoA transferase (EC 3.1.2.1), encoded by YBL015W. PMID 19298859.
- 2-oxoglutarate + acetyl-CoA + H2O => CoA + H+ + homocitrate in the mitochondrion. homocitrate synthase (EC 2.3.3.14), encoded by YDL131W or YDL131W.
- acetaldehyde + H2O + NADP(+) => acetate + 2 H+ + NADPH in the mitochondrion. aldehyde dehydrogenase (acetylaldehyde, NADP) (EC 1.2.1.5), encoded by YER073W. PMID 15256563.
- H2O + indol-3-ylacetaldehyde + NAD => 2 H+ + indole-3-acetate + NADH in the mitochondrion. aldehyde dehydrogenase (indole-3-acetaldehyde, NAD) (EC 1.2.1.5), encoded by YER073W.
- H2O + indol-3-ylacetaldehyde + NADP(+) => 2 H+ + indole-3-acetate + NADPH in the mitochondrion. aldehyde dehydrogenase (indole-3-acetaldehyde, NADP) (EC 1.2.1.5), encoded by YER073W. PMID 9675847.
- 4-aminobutanal + H2O + NAD => gamma-aminobutyrate + 2 H+ + NADH in the mitochondrion. Aminobutyraldehyde dehydrogenase (EC 1.2.1.5), encoded by YER073W.
- fumarate + H2O <=> (S)-malate in the mitochondrion. fumarase (EC 4.2.1.2), encoded by YPL262W. PMID 9627400.
- (S)-malate + NAD <=> H+ + NADH + oxaloacetate in the mitochondrion. malate dehydrogenase (EC 1.1.1.37), encoded by YKL085W. PMID 9175438.
- (S)-malate + NAD => CO2 + NADH + pyruvate in the mitochondrion. malic enzyme (NAD) (EC 1.1.1.38), encoded by YKL029C. PMID 9603875, 15491864, 22851014.
- (S)-malate + NADP(+) => CO2 + NADPH + pyruvate in the mitochondrion. malic enzyme (NADP) (EC 1.1.1.38), encoded by YKL029C. PMID 9603875, 15491864, 22851014.
- fumarate + H2O <=> (S)-malate in the cytoplasm. fumarase, cytoplasmic (EC 4.2.1.2), encoded by YPL262W. PMID 11585823, 20231875.
- L-glycine + NAD + THF => 5,10-methylenetetrahydrofolate + ammonium + CO2 + NADH in the mitochondrion. glycine cleavage system (EC 1.4.4.2, 1.8.1.4, 2.1.2.10), encoded by YAL044C and YDR019C and YFL018C and YMR189W.
- (R)-S-lactoylglutathione + H2O => (R)-lactate + glutathione + H+ in the mitochondrion. hydroxyacylglutathione hydrolase (EC 3.1.2.6), encoded by YOR040W.
- H+ + methylglyoxal + NADPH => (S)-lactaldehyde + NADP(+) in the cytoplasm. L-lactaldehyde:NADP+ 1-oxidoreductase (EC 1.1.1.-, 1.1.1.21, 1.1.1.265, 1.1.1.283), encoded by xyl1 or YHR104W or YGL039W or xyl1_2 or YGL039W. PMID 12722185.
- acetaldehyde + H2O + NADP(+) => acetate + 2 H+ + NADPH in the cytoplasm. aldehyde dehydrogenase (acetaldehyde, NADP) (EC 1.2.1.4), encoded by YER073W. PMID 15256563.
- acetate + ATP + CoA => acetyl-CoA + AMP + diphosphate in the cytoplasm. acetyl-CoA synthetase (EC 6.2.1.1), encoded by YAL054C or YAL054C. PMID 8910545.
- 3-methyl-2-oxobutanoate + acetyl-CoA + H2O => 2-isopropylmalate + CoA + H+ in the cytoplasm. 2-isopropylmalate synthase (EC 2.3.3.13), encoded by YNL104C or YNL104C. PMID 6090272.
- 2 acetyl-CoA <=> acetoacetyl-CoA + CoA in the cytoplasm. acetyl-CoA C-acetyltransferase (EC 2.3.1.9), encoded by YPL028W.
- acetyl-CoA + ATP + bicarbonate => ADP + H+ + malonyl-CoA + phosphate in the cytoplasm. acetyl-CoA carboxylase, reaction (EC 6.3.4.14), encoded by YDL141W and YNR016C.
- acetyl-CoA + glyoxylate + H2O => (S)-malate + CoA + H+ in the cytoplasm. malate synthase (EC 2.3.3.9), encoded by YNL117W or YNL117W.
- H2O + indol-3-ylacetaldehyde + NADP(+) => 2 H+ + indole-3-acetate + NADPH in the cytoplasm. aldehyde dehydrogenase (indole-3-acetaldehyde, NADP) (EC 1.2.1.4), encoded by YER073W.
- acetyl-CoA + glyoxylate + H2O => (S)-malate + CoA + H+ in the peroxisome. malate synthase (EC 2.3.3.9), encoded by YNL117W or YNL117W. PMID 11846793.
- (S)-malate + NAD <=> H+ + NADH + oxaloacetate in the peroxisome. malate dehydrogenase, peroxisomal (EC 1.1.1.37), encoded by YDL078C. PMID 9175438.
- 5,10-methenyl-THF + H2O => 5-formyltetrahydrofolic acid + H+ in the mitochondrion. tetrahydrofolate aminomethyltransferase (EC 1.4.4.2, 1.8.1.4, 2.1.2.10), encoded by YAL044C and YDR019C and YFL018C and YMR189W.
- H+ + L-glycine + lipoamide => CO2 + S(8)-aminomethyldihydrolipoamide in the mitochondrion. glycine-cleavage complex (lipoamide) (EC 1.4.4.2, 1.8.1.4, 2.1.2.10), encoded by YAL044C and YDR019C and YFL018C and YMR189W.
- S(8)-aminomethyldihydrolipoamide + THF => 5,10-methylenetetrahydrofolate + ammonium + dihydrolipoamide in the mitochondrion. glycine-cleavage system (lipoamide) (EC 1.4.4.2, 1.8.1.4, 2.1.2.10), encoded by YAL044C and YDR019C and YFL018C and YMR189W.
- dihydrolipoamide + NAD => H+ + lipoamide + NADH in the mitochondrion. glycine-cleavage complex (lipoamide) (EC 1.2.4.2, 1.4.4.2, 1.8.1.4, 2.1.2.10, 2.3.1.61), encoded by (YAL044C and YDR019C and YFL018C and YMR189W) or (YDR148C and YFL018C and YIL125W).
- 2-oxoglutarate + H+ + lipoamide => CO2 + S(8)-succinyldihydrolipoamide in the mitochondrion. oxoglutarate dehydrogenase (lipoamide) (EC 1.2.4.2, 1.8.1.4, 2.3.1.61), encoded by YDR148C and YFL018C and YIL125W. PMID 10224250.
- CoA + S(8)-succinyldihydrolipoamide => dihydrolipoamide + succinyl-CoA in the mitochondrion. oxoglutarate dehydrogenase (dihydrolipoamide S-succinyltransferase) (EC 1.2.4.2, 1.8.1.4, 2.3.1.61), encoded by YDR148C and YFL018C and YIL125W. PMID 2178788.
- H+ + L-glycine + lipoylprotein => CO2 + S(8)-aminomethyldihydrolipoylprotein in the mitochondrion. glycine-cleavage complex (lipoylprotein) (EC 1.4.4.2, 1.8.1.4, 2.1.2.10), encoded by YAL044C and YDR019C and YFL018C and YMR189W.
- S(8)-aminomethyldihydrolipoylprotein + THF => 5,10-methylenetetrahydrofolate + ammonium + dihydrolipoylprotein in the mitochondrion. glycine-cleavage complex (lipoylprotein) (EC 1.4.4.2, 1.8.1.4, 2.1.2.10), encoded by YAL044C and YDR019C and YFL018C and YMR189W.
- dihydrolipoylprotein + NAD => H+ + lipoylprotein + NADH in the mitochondrion. glycine-cleavage complex (lipoylprotein) (EC 1.4.4.2, 1.8.1.4, 2.1.2.10), encoded by YAL044C and YDR019C and YFL018C and YMR189W.
- (R)-S-lactoylglutathione + H2O => (R)-lactate + glutathione + H+ in the cytoplasm. hydroxyacylglutathione hydrolase (EC 3.1.2.6), encoded by YOR040W.
- glutathione + methylglyoxal => (R)-S-lactoylglutathione in the cytoplasm. lactoylglutathione lyase (EC 4.4.1.5), encoded by YML004C.
- ATP + oxaloacetate => ADP + CO2 + phosphoenolpyruvate in the cytoplasm. phosphoenolpyruvate carboxykinase (EC 4.1.1.49), encoded by YKR097W.
- ADP + H+ + phosphoenolpyruvate => ATP + pyruvate in the cytoplasm. pyruvate kinase (EC 2.7.1.40), encoded by YOR347C. PMID 6185493.
- ATP + bicarbonate + pyruvate => ADP + H+ + oxaloacetate + phosphate in the cytoplasm. pyruvate carboxylase (EC 6.4.1.1), encoded by YBR218C.

Subsystem: Pyruvate metabolism